One subsystem of iUTI89_1310, a genome-scale metabolic model of Escherichia coli UTI89: 271 reactions and 6 genes (part 2 of 2).

reaction | equation | compartment | EC | gene rule | PMID
D-glucuronat transport via diffusion (extracellular to periplasm) | D-Glucuronate [extracellular space] <=> D-Glucuronate [periplasm] | several | - | phoE or ompF or ompN or ompC | -
GTP transport via diffusion (extracellular to periplasm) | GTP [extracellular space] <=> GTP [periplasm] | several | - | phoE or ompF or ompN or ompC | -
Guanosine transport via diffusion (extracellular to periplasm) | Guanosine [extracellular space] <=> Guanosine [periplasm] | several | - | phoE or ompF or ompN or ompC | -
Glutathione (ox) transport via diffusion (extracellular to periplasm) | Oxidized glutathione [extracellular space] <=> Oxidized glutathione [periplasm] | several | - | phoE or ompF or ompN or ompC | -
Hydrogen peroxide transport via diffusion (external) | Hydrogen peroxide [extracellular space] <=> Hydrogen peroxide [periplasm] | several | - | phoE or ompF or ompN or ompC | -
H2O transport via diffusion (extracellular to periplasm) | H2O [extracellular space] <=> H2O [periplasm] | several | - | ompA or ompC or phoE or ompG or ompN or ompF (can also be spontaneous) | -
Glucose transport via diffusion (extracellular to periplasm) | D-Glucose [extracellular space] <=> D-Glucose [periplasm] | several | - | phoE or ompF or ompN or ompC | -
H2s transport via diffusion (extracellular to periplasm) | Hydrogen sulfide [extracellular space] <=> Hydrogen sulfide [periplasm] | several | - | phoE or ompF or ompN or ompC | -
Hydrogen transport via diffusion (extracellular to periplasm) | Hydrogen [extracellular space] <=> Hydrogen [periplasm] | several | - | phoE or ompF or ompN or ompC | -
L-histidine transport via diffusion (extracellular to periplasm) | L-Histidine [extracellular space] <=> L-Histidine [periplasm] | several | - | phoE or ompF or ompN or ompC | -
L-homoserine transport via diffusion (extracellular to periplasm) | L-Homoserine [extracellular space] <=> L-Homoserine [periplasm] | several | - | phoE or ompF or ompN or ompC | -
3-(3-hydroxyphenyl)propionate transport via diffusion (extracellular to periplasm) | 3-(3-hydroxy-phenyl)propionate [extracellular space] <=> 3-(3-hydroxy-phenyl)propionate [periplasm] | several | - | ompF or ompN or ompC or phoE | -
3-hydroxycinnamic acid transport via diffusion (extracellular to periplasm) | 3-hydroxycinnamic acid [extracellular space] <=> 3-hydroxycinnamic acid [periplasm] | several | - | phoE or ompF or ompN or ompC | -
Hexanoate transport via diffusion (extracellular to periplasm) | Hexanoate (n-C6:0) [extracellular space] <=> Hexanoate (n-C6:0) [periplasm] | several | - | ompC or phoE or ompF or ompN | -
Hypoxanthine transport via diffusion (extracellular to periplasm) | Hypoxanthine [extracellular space] <=> Hypoxanthine [periplasm] | several | - | phoE or ompF or ompN or ompC | -
Proton transport via diffusion (extracellular to periplasm) | H+ [extracellular space] <=> H+ [periplasm] | several | - | ompF or ompN or ompC or phoE | -
Mercury (Hg+2) transport via diffusion (extracellular to periplasm) | Mercury charged 2 [extracellular space] <=> Mercury charged 2 [periplasm] | several | - | phoE or ompF or ompN or ompC | -
L-glutamine transport via diffusion (extracellular to periplasm) | L-Glutamine [extracellular space] <=> L-Glutamine [periplasm] | several | - | phoE or ompF or ompN or ompC | -
L-isoleucine transport via diffusion (extracellular to periplasm) | L-Isoleucine [extracellular space] <=> L-Isoleucine [periplasm] | several | - | phoE or ompF or ompN or ompC | -
IMP transport via diffusion (extracellular to periplasm) | IMP [extracellular space] <=> IMP [periplasm] | several | - | phoE or ompF or ompN or ompC | -
Indole transport via diffusion (extracellular to periplasm) | Indole [extracellular space] <=> Indole [periplasm] | several | - | phoE or ompF or ompN or ompC | -
L-idonate transport via diffusion (extracellular to periplasm) | L-Idonate [extracellular space] <=> L-Idonate [periplasm] | several | - | phoE or ompF or ompN or ompC | -
Inositol transport via diffusion (extracellular to periplasm) | Myo-Inositol [extracellular space] <=> Myo-Inositol [periplasm] | several | - | phoE or ompF or ompN or ompC | -
L-alanyl-L-glutamate transport via diffusion (extracellular to periplasm) | L-alanine-L-glutamate [extracellular space] <=> L-alanine-L-glutamate [periplasm] | several | - | ompC or ompN or phoE or ompF | -
Isethionate transport via diffusion (extracellular to periplasm) | Isethionic acid [extracellular space] <=> Isethionic acid [periplasm] | several | - | phoE or ompF or ompN or ompC | -
Lactose transport via diffusion (extracellular to periplasm) | Lactose [extracellular space] <=> Lactose [periplasm] | several | - | phoE or ompF or ompN or ompC | -
L-leucine transport via diffusion (extracellular to periplasm) | L-Leucine [extracellular space] <=> L-Leucine [periplasm] | several | - | phoE or ompF or ompN or ompC | -
Potassium transport via diffusion (extracellular to periplasm) | Potassium [extracellular space] <=> Potassium [periplasm] | several | - | phoE or ompF or ompN or ompC | -
L-lactate transport via diffusion (extracellular to periplasm) | L-Lactate [extracellular space] <=> L-Lactate [periplasm] | several | - | ompF or ompN or ompC or phoE | -
Lipoate transport via diffusion (extracellular to periplasm) | Lipoate [extracellular space] <=> Lipoate [periplasm] | several | - | ompN or ompC or ompF or phoE | -
L-alanyl-D-glutamate transport via diffusion (extracellular to periplasm) | L-alanine-D-glutamate [extracellular space] <=> L-alanine-D-glutamate [periplasm] | several | - | ompC or ompN or phoE or ompF | -
L-glutamate transport via diffusion (extracellular to periplasm) | L-Glutamate [extracellular space] <=> L-Glutamate [periplasm] | several | - | phoE or ompF or ompN or ompC | -
Glyceraldehyde transport via diffusion (extracellular to periplasm) | D-Glyceraldehyde [extracellular space] <=> D-Glyceraldehyde [periplasm] | several | - | phoE or ompF or ompN or ompC | -
Malate transport via diffusion (extracellular to periplasm) | L-Malate [extracellular space] <=> L-Malate [periplasm] | several | - | phoE or ompF or ompN or ompC | -
Mannose 6-phosphate transport via diffusion (extracellular to periplasm) | D-Mannose 6-phosphate [extracellular space] <=> D-Mannose 6-phosphate [periplasm] | several | - | phoE or ompF or ompN or ompC | -
2-O-alpha-mannosyl-D-glycerate transport via diffusion (extracellular to periplasm) | 2(alpha-D-Mannosyl)-D-glycerate [extracellular space] <=> 2(alpha-D-Mannosyl)-D-glycerate [periplasm] | several | - | phoE or ompF or ompN or ompC | -
D-mannose transport via diffusion (extracellular to periplasm) | D-Mannose [extracellular space] <=> D-Mannose [periplasm] | several | - | phoE or ompF or ompN or ompC | -
L-lysine transport via diffusion (extracellular to periplasm) | L-Lysine [extracellular space] <=> L-Lysine [periplasm] | several | - | phoE or ompF or ompN or ompC | -
L-Lyxose transport via diffusion (extracellular to periplasm) | L-Lyxose [extracellular space] <=> L-Lyxose [periplasm] | several | - | phoE or ompF or ompN or ompC | -
Glycine betaine transport via diffusion (extracellular to periplasm) | Glycine betaine [extracellular space] <=> Glycine betaine [periplasm] | several | - | phoE or ompF or ompN or ompC | -
D-Malate transport via diffusion (extracellular to periplasm) | D-Malate [extracellular space] <=> D-Malate [periplasm] | several | - | ompC or ompN or phoE or ompF | -
Glycerol-2-phosphate transport via diffusion (extracellular to periplasm) | Glycerol 2-phosphate [extracellular space] <=> Glycerol 2-phosphate [periplasm] | several | - | ompC or phoE or ompF or ompN | -
L-methionine S-oxide diffusion (extracellular) | L-Methionine Sulfoxide [extracellular space] <=> L-Methionine Sulfoxide [periplasm] | several | - | phoE or ompF or ompN or ompC | -
Molybdate transport via diffusion (extracellular to periplasm) | Molybdate [extracellular space] <=> Molybdate [periplasm] | several | - | phoE or ompF or ompN or ompC | -
Melibiose transport via diffusion (extracellular to periplasm) | Melibiose [extracellular space] <=> Melibiose [periplasm] | several | - | phoE or ompF or ompN or ompC | -
Methanol transport via diffusion (extracellular to periplasm) | Methanol [extracellular space] <=> Methanol [periplasm] | several | - | ompN or ompF or ompC or phoE | -
D-methionine transport via diffusion (extracellular to periplasm) | D-Methionine [extracellular space] <=> D-Methionine [periplasm] | several | - | phoE or ompF or ompN or ompC | -
L-methionine R-oxide diffusion (extracellular) | L-methionine-R-sulfoxide [extracellular space] <=> L-methionine-R-sulfoxide [periplasm] | several | - | phoE or ompF or ompN or ompC | -
Methanesulfonate transport via diffusion (extracellular to periplasm) | Methanesulfonate [extracellular space] <=> Methanesulfonate [periplasm] | several | - | phoE or ompF or ompN or ompC | -
Ammonia transport via diffusion (extracellular to periplasm) | Ammonium [extracellular space] <=> Ammonium [periplasm] | several | - | phoE or ompF or ompN or ompC | -
Nitrious oxide transport via diffusion (extracellular to periplasm) | Nitrous oxide [extracellular space] <=> Nitrous oxide [periplasm] | several | - | phoE or ompF or ompN or ompC | -
Nicotinic acid transport via diffusion (extracellular to periplasm) | Nicotinate [extracellular space] <=> Nicotinate [periplasm] | several | - | phoE or ompF or ompN or ompC | -
Nickel transport via diffusion (extracellular to periplasm) | Nickel [extracellular space] <=> Nickel [periplasm] | several | - | phoE or ompF or ompN or ompC | -
L-methionine transport via diffusion (extracellular to periplasm) | L-Methionine [extracellular space] <=> L-Methionine [periplasm] | several | - | phoE or ompF or ompN or ompC | -
NMN transport via diffusion (extracellular to periplasm) | NMN [extracellular space] <=> NMN [periplasm] | several | - | phoE or ompF or ompN or ompC | -
Magnesium (Mg+2) transport via diffusion (extracellular to periplasm) | Magnesium [extracellular space] <=> Magnesium [periplasm] | several | - | phoE or ompF or ompN or ompC | -
Nitrite transport via diffusion (extracellular to periplasm) | Nitrite [extracellular space] <=> Nitrite [periplasm] | several | - | phoE or ompF or ompN or ompC | -
Nitrate transport via diffusion (extracellular to periplasm) | Nitrate [extracellular space] <=> Nitrate [periplasm] | several | - | ompN or phoE or ompF or ompC | -
Nitric oxide transport via diffusion (extracellular to periplasm) | Nitric oxide [extracellular space] <=> Nitric oxide [periplasm] | several | - | phoE or ompF or ompN or ompC | -
Minocycline transport via diffusion (extracellular to periplasm) | Minocycline [extracellular space] <=> Minocycline [periplasm] | several | - | ompN or ompC or ompF or phoE | -
Ornithine transport via diffusion (extracellular to periplasm) | Ornithine [extracellular space] <=> Ornithine [periplasm] | several | - | phoE or ompF or ompN or ompC | -
Orotate transport via diffusion (extracellular to periplasm) | Orotate [extracellular space] <=> Orotate [periplasm] | several | - | ompC or ompN or ompF or phoE | -
Superoxide anion transport via diffusion (extracellular to periplasm) | Superoxide anion [extracellular space] <=> Superoxide anion [periplasm] | several | - | ompN or ompC or phoE or ompF | -
Oxygen transport via diffusion (extracellular to periplasm) | O2 [extracellular space] <=> O2 [periplasm] | several | - | phoE or ompF or ompN or ompC | -
Octanoate transport via diffusion (extracellular to periplasm) | Octanoate (n-C8:0) [extracellular space] <=> Octanoate (n-C8:0) [periplasm] | several | - | phoE or ompF or ompN or ompC | -
Phenethylacetaldehyde transport via diffusion (extracellular to periplasm) | Phenylacetaldehyde [extracellular space] <=> Phenylacetaldehyde [periplasm] | several | - | phoE or ompF or ompN or ompC | -
Phenethylamine transport via diffusion (extracellular to periplasm) | Phenethylamine [extracellular space] <=> Phenethylamine [periplasm] | several | - | phoE or ompF or ompN or ompC | -
L-phenylalanine transport via diffusion (extracellular to periplasm) | L-Phenylalanine [extracellular space] <=> L-Phenylalanine [periplasm] | several | - | phoE or ompF or ompN or ompC | -
Phosphate transport via diffusion (extracellular to periplasm) | Phosphate [extracellular space] <=> Phosphate [periplasm] | several | - | phoE or ompF or ompN or ompC | -
S-methyl-L-methionine transport via diffusion (extracellular to periplasm) | S-Methyl-L-methionine [extracellular space] <=> S-Methyl-L-methionine [periplasm] | several | - | phoE or ompF or ompN or ompC | -
Pantothenate transport via diffusion (extracellular to periplasm) | (R)-Pantothenate [extracellular space] <=> (R)-Pantothenate [periplasm] | several | - | phoE or ompF or ompN or ompC | -
Propanal transport via diffusion (extracellular to periplasm) | Propanal [extracellular space] <=> Propanal [periplasm] | several | - | phoE or ompF or ompN or ompC | -
Propionate transport via diffusion | Propionate (n-C3:0) [extracellular space] <=> Propionate (n-C3:0) [periplasm] | several | - | ompN or ompF or ompC or phoE | -
Mannitol transport via diffusion (extracellular to periplasm) | D-Mannitol [extracellular space] <=> D-Mannitol [periplasm] | several | - | phoE or ompF or ompN or ompC | -
3-phenylpropionate transport via diffusion (extracellular to periplasm) | Phenylpropanoate [extracellular space] <=> Phenylpropanoate [periplasm] | several | - | phoE or ompF or ompN or ompC | -
Phosphonate transport via diffusion (extracellular to periplasm) | Phosphonate [extracellular space] <=> Phosphonate [periplasm] | several | - | phoE or ompF or ompN or ompC | -
Phospho-L-serine transport via diffusion (extracellular to periplasm) | O-Phospho-L-serine [extracellular space] <=> O-Phospho-L-serine [periplasm] | several | - | phoE or ompF or ompN or ompC | -
Manganese (Mn+2) transport via diffusion (extracellular to periplasm) | Manganese [extracellular space] <=> Manganese [periplasm] | several | - | phoE or ompF or ompN or ompC | -
L-Prolinylglycine transport via diffusion (extracellular to periplasm) | L-Prolinylglycine [extracellular space] <=> L-Prolinylglycine [periplasm] | several | - | phoE or ompF or ompN or ompC | -
L-proline transport via diffusion (extracellular to periplasm) | L-Proline [extracellular space] <=> L-Proline [periplasm] | several | - | ompN or ompC or phoE or ompF | -
Psicoselysine transporter via diffusion (extracellular) | Psicoselysine [extracellular space] <=> Psicoselysine [periplasm] | several | - | ompC or ompN or phoE or ompF | -
Putrescine transport via diffusion (extracellular to periplasm) | Putrescine [extracellular space] <=> Putrescine [periplasm] | several | - | phoE or ompF or ompN or ompC | -
Sodium transport via diffusion (extracellular to periplasm) | Sodium [extracellular space] <=> Sodium [periplasm] | several | - | phoE or ompF or ompN or ompC | -
Ribose 5-phosphate transport via diffusion (extracellular to periplasm) | Alpha-D-Ribose 5-phosphate [extracellular space] <=> Alpha-D-Ribose 5-phosphate [periplasm] | several | - | phoE or ompF or ompN or ompC | -
Pyridoxamine transport via diffusion (extracellular) | Pyridoxamine [extracellular space] <=> Pyridoxamine [periplasm] | several | - | ompC or ompF or ompN or phoE | -
Ribose transport via diffusion (extracellular to periplasm) | D-Ribose [extracellular space] <=> D-Ribose [periplasm] | several | - | phoE or ompF or ompN or ompC | -
Pyridoxine transport via diffusion (extracellular) | Pyridoxine [extracellular space] <=> Pyridoxine [periplasm] | several | - | ompC or ompF or ompN or phoE | -
L-rhamnose transport via diffusion (extracellular to periplasm) | L-Rhamnose [extracellular space] <=> L-Rhamnose [periplasm] | several | - | ompC or phoE or ompF or ompN | -
Pyridoxal transport via diffusion (extracellular) | Pyridoxal [extracellular space] <=> Pyridoxal [periplasm] | several | - | ompC or ompF or ompN or phoE | -
Pyruvate transport via diffusion (extracellular to periplasm) | Pyruvate [extracellular space] <=> Pyruvate [periplasm] | several | - | phoE or ompF or ompN or ompC | -
Quinate transport via diffusion (extracellular to periplasm) | Quinate [extracellular space] <=> Quinate [periplasm] | several | - | ompC or ompN or phoE or ompF | -
Selenite transport via diffusion (extracellular to periplasm) | Selenite [extracellular space] <=> Selenite [periplasm] | several | - | ompN or ompF or ompC or phoE | -
SO2 transport via diffusion (extracellular to periplasm) | Sulfur dioxide [extracellular space] <=> Sulfur dioxide [periplasm] | several | - | phoE or ompF or ompN or ompC | -
Sulfite transport via diffusion (extracellular to periplasm) | Sulfite [extracellular space] <=> Sulfite [periplasm] | several | - | phoE or ompF or ompN or ompC | -
Thiocyanate transport via diffusion (extracellular to periplasm) | Thiocyanate [extracellular space] <=> Thiocyanate [periplasm] | several | - | phoE or ompF or ompN or ompC | -
Sulfate transport via diffusion (extracellular to periplasm) | Sulfate [extracellular space] <=> Sulfate [periplasm] | several | - | phoE or ompF or ompN or ompC | -
Spermidine transport via diffusion (extracellular to periplasm) | Spermidine [extracellular space] <=> Spermidine [periplasm] | several | - | phoE or ompF or ompN or ompC | -
Thymidine transport via diffusion (extracellular to periplasm) | Thymidine [extracellular space] <=> Thymidine [periplasm] | several | - | phoE or ompF or ompN or ompC | -
Thiamine transport via diffusion (extracellular to periplasm) | Thiamin [extracellular space] <=> Thiamin [periplasm] | several | - | phoE or ompF or ompN or ompC | -
Succinate transport via diffusion (extracellular to periplasm) | Succinate [extracellular space] <=> Succinate [periplasm] | several | - | phoE or ompF or ompN or ompC | -
Phospho-L-threonine transport via diffusion (extracellular to periplasm) | L-Threonine O-3-phosphate [extracellular space] <=> L-Threonine O-3-phosphate [periplasm] | several | - | phoE or ompF or ompN or ompC | -
Sucrose transport transport via diffusion (extracellular to periplasm) | Sucrose [extracellular space] <=> Sucrose [periplasm] | several | - | phoE or ompF or ompN or ompC | -
Sulfoaceate transport via diffusion (extracellular to periplasm) | Sulfoacetate [extracellular space] <=> Sulfoacetate [periplasm] | several | - | ompN or ompC or phoE or ompF | -
L-threonine transport via diffusion (extracellular to periplasm) | L-Threonine [extracellular space] <=> L-Threonine [periplasm] | several | - | phoE or ompF or ompN or ompC | -
Thymine transport via diffusion (extracellular to periplasm) | Thymine [extracellular space] <=> Thymine [periplasm] | several | - | ompF or ompN or ompC or phoE | -
D-tartrate transport via diffusion (extracellular to periplasm) | D-tartrate [extracellular space] <=> D-tartrate [periplasm] | several | - | ompN or ompC or phoE or ompF | -
Tartrate transport via diffusion (extracellular to periplasm) | L-tartrate [extracellular space] <=> L-tartrate [periplasm] | several | - | phoE or ompF or ompN or ompC | -
Trimethylamine N-oxide transport via diffusion (extracellular to periplasm) | Trimethylamine N-oxide [extracellular space] <=> Trimethylamine N-oxide [periplasm] | several | - | phoE or ompF or ompN or ompC | -
Taurine transport via diffusion (extracellular to periplasm) | Taurine [extracellular space] <=> Taurine [periplasm] | several | - | phoE or ompF or ompN or ompC | -
Trimethylamine transport via diffusion (extracellular to periplasm) | Trimethylamine [extracellular space] <=> Trimethylamine [periplasm] | several | - | phoE or ompF or ompN or ompC | -
D-sorbitol transport via diffusion (extracellular to periplasm) | D-Sorbitol [extracellular space] <=> D-Sorbitol [periplasm] | several | - | phoE or ompF or ompN or ompC | -
UDP-N-acetyl-D-galactosamine transport via diffusion (extracellular to periplasm) | UDP-N-acetyl-D-galactosamine [extracellular space] <=> UDP-N-acetyl-D-galactosamine [periplasm] | several | - | phoE or ompF or ompN or ompC | -
Trehalose transport via diffusion (extracellular to periplasm) | Trehalose [extracellular space] <=> Trehalose [periplasm] | several | - | phoE or ompF or ompN or ompC | -
UDPgalactose transport via diffusion (extracellular to periplasm) | UDPgalactose [extracellular space] <=> UDPgalactose [periplasm] | several | - | phoE or ompF or ompN or ompC | -
UDP-D-glucuronate transport via diffusion (extracellular to periplasm) | UDP-D-glucuronate [extracellular space] <=> UDP-D-glucuronate [periplasm] | several | - | phoE or ompF or ompN or ompC | -
UDPglucose transport via diffusion (extracellular to periplasm) | UDPglucose [extracellular space] <=> UDPglucose [periplasm] | several | - | phoE or ompF or ompN or ompC | -
L-tryptophan transport via diffusion (extracellular to periplasm) | L-Tryptophan [extracellular space] <=> L-Tryptophan [periplasm] | several | - | phoE or ompF or ompN or ompC | -
Thiosulfate transport via diffusion (extracellular to periplasm) | Thiosulfate [extracellular space] <=> Thiosulfate [periplasm] | several | - | phoE or ompF or ompN or ompC | -
Tetracycline transport via diffusion (extracellular to periplasm) | Tetracycline [extracellular space] <=> Tetracycline [periplasm] | several | - | ompN or ompC or ompF or phoE | -
Tungstate transport via diffusion (extracellular to periplasm) | Tungstate [extracellular space] <=> Tungstate [periplasm] | several | - | ompC or ompN or phoE or ompF | -
Tyramine transport via diffusion (extracellular to periplasm) | Tyramine [extracellular space] <=> Tyramine [periplasm] | several | - | phoE or ompF or ompN or ompC | -
UMP transport via diffusion (extracellular to periplasm) | UMP [extracellular space] <=> UMP [periplasm] | several | - | ompF or ompN or ompC or phoE | -
Phopho-L-tyrosine transport via diffusion (extracellular to periplasm) | Phosphotyrosine [extracellular space] <=> Phosphotyrosine [periplasm] | several | - | ompC or phoE or ompF or ompN | -
L-tyrosine transport via diffusion (extracellular to periplasm) | L-Tyrosine [extracellular space] <=> L-Tyrosine [periplasm] | several | - | phoE or ompF or ompN or ompC | -
UDP-N-acetyl-D-glucosamine transport via diffusion (extracellular to periplasm) | UDP-N-acetyl-D-glucosamine [extracellular space] <=> UDP-N-acetyl-D-glucosamine [periplasm] | several | - | phoE or ompF or ompN or ompC | -
Uracil transport via diffusion (extracellular to periplasm) | Uracil [extracellular space] <=> Uracil [periplasm] | several | - | phoE or ompF or ompN or ompC | -
Urea transport via diffusion (extracellular to periplasm) | Urea [extracellular space] <=> Urea [periplasm] | several | - | phoE or ompF or ompN or ompC | -
Selenate transport via diffusion (extracellular to periplasm) | Selenate [extracellular space] <=> Selenate [periplasm] | several | - | ompN or ompF or ompC or phoE | -
L-valine transport via diffusion (extracellular to periplasm) | L-Valine [extracellular space] <=> L-Valine [periplasm] | several | - | phoE or ompF or ompN or ompC | -
Xanthine transport via diffusion (extracellular to periplasm) | Xanthine [extracellular space] <=> Xanthine [periplasm] | several | - | phoE or ompF or ompN or ompC | -
XMP transport via diffusion (extracellular to periplasm) | Xanthosine 5'-phosphate [extracellular space] <=> Xanthosine 5'-phosphate [periplasm] | several | - | phoE or ompF or ompN or ompC | -
Xanthosine transport via diffusion (extracellular to periplasm) | Xanthosine [extracellular space] <=> Xanthosine [periplasm] | several | - | phoE or ompF or ompN or ompC | -
L-xylulose transport via diffusion (extracellular to periplasm) | L-Xylulose [extracellular space] <=> L-Xylulose [periplasm] | several | - | phoE or ompF or ompN or ompC | -
D-xylose transport via diffusion (extracellular to periplasm) | D-Xylose [extracellular space] <=> D-Xylose [periplasm] | several | - | phoE or ompF or ompN or ompC | -
Zinc (Zn+2) transport via diffusion (extracellular to periplasm) | Zinc [extracellular space] <=> Zinc [periplasm] | several | - | phoE or ompF or ompN or ompC | -
L-serine transport via diffusion (extracellular to periplasm) | L-Serine [extracellular space] <=> L-Serine [periplasm] | several | - | phoE or ompF or ompN or ompC | -
Shikimate transport via diffusion (extracellular to periplasm) | Shikimate [extracellular space] <=> Shikimate [periplasm] | several | - | phoE or ompF or ompN or ompC | -
D-arabinose transport via diffusion (extracellular to periplasm) | D Arabinose [extracellular space] <=> D Arabinose [periplasm] | several | - | phoE or ompF or ompN or ompC | -

Subsystem: Transport, Outer Membrane Porin